Organism: Mus musculus

Ligands in cell-cell communication lists:
Epo (Erythropoietin): listed by ConnectomeDB2025, LIANA mouse consensus; inferred from the human pair; PMID 37168680

Receptor: Crlf3
Protein name: Cytokine receptor-like factor 3